# 2-keto-3-deoxy-L-rhamnonate aldolase
KEGG ortholog K18339
Symbol: LRA4
EC: 4.1.2.53

Reactions catalysed:
  2-Dehydro-3-deoxy-L-rhamnonate <=> (S)-Lactaldehyde + Pyruvate (R02261)

Pathways:
  Fructose and mannose metabolism (map00051)
  Metabolic pathways (map01100)
  Microbial metabolism in diverse environments (map01120)

Functional classification:
  Enzymes > 4. Lyases > 4.1  Carbon-carbon lyases > 4.1.2  Aldehyde-lyases > 4.1.2.53  2-keto-3-deoxy-L-rhamnonate aldolase

Cross-references:
  COG: COG0329

References:
  Watanabe S et al. Eukaryotic and bacterial gene clusters related to an alternative pathway of nonphosphorylated L-rhamnose metabolism. J Biol Chem 283:20372-82 (2008) doi:10.1074/jbc.M801065200
